Reaction: GDP + lacto-N-fucopentaose III + H(+) = beta-D-Gal-(1->4)-beta-D-GlcNAc-(1->3)-beta-D-Gal-(1->4)-D-Glc + GDP-beta-L-fucose
Mass and charge balanced.
Compounds:
- GDP (MNXM1103285; chebi:58189), C10H12N5O11P2, charge -3, SMILES NC1=NC2=C(N=CN2[C@@H]2O[C@H](COP(=O)([O-])OP(=O)([O-])[O-])[C@@H](O)[C@H]2O)C(=O)N1
- lacto-N-fucopentaose III (MNXM1560089; metacycM:CPD-26514), C32H55NO25, charge 0, SMILES CC(=O)N[C@H]1[C@H](O[C@H]2[C@@H](O)[C@@H](CO)O[C@@H](O[C@H]3[C@H](O)[C@@H](O)C(O)O[C@@H]3CO)[C@@H]2O)O[C@H](CO)[C@@H](O[C@@H]2O[C@H](CO)[C@H](O)[C@H](O)[C@H]2O)[C@@H]1O[C@H]1O[C@@H](C)[C@@H](O)[C@@H](O)[C@@H]1O
- H(+) (MNXM1; mnx:PROTON), H, charge 1, SMILES [H+]
- beta-D-Gal-(1->4)-beta-D-GlcNAc-(1->3)-beta-D-Gal-(1->4)-D-Glc (MNXM1107692; chebi:60239), C26H45NO21, charge 0, SMILES CC(=O)N[C@H]1[C@H](O[C@H]2[C@@H](O)[C@@H](CO)O[C@@H](O[C@H]3[C@H](O)[C@@H](O)C(O)O[C@@H]3CO)[C@@H]2O)O[C@H](CO)[C@@H](O[C@@H]2O[C@H](CO)[C@H](O)[C@H](O)[C@H]2O)[C@@H]1O
- GDP-beta-L-fucose (MNXM1364176; chebi:57273), C16H23N5O15P2, charge -2, SMILES C[C@@H]1O[C@H](OP(=O)([O-])OP(=O)([O-])OC[C@H]2O[C@@H](N3C=NC4=C3N=C(N)NC4=O)[C@H](O)[C@@H]2O)[C@@H](O)[C@H](O)[C@@H]1O

The same reaction in each source database:
- MetaCyc: GDP-beta-L-fucose + lacto-N-neotetraose => lacto-N-fucopentaose III + GDP + H+

Names: 4-galactosyl-N-acetylglucosaminide 3-alpha-L-fucosyltransferase
EC numbers: 2.4.1.152 (4-galactosyl-N-acetylglucosaminide 3-alpha-L-fucosyltransferase)
Source identifiers: MetaCyc RXN-23985
MetaNetX MNXR200449
